UDP-glucose:(galactosyl)LPS alpha-1,2-glucosyltransferase
KEGG ortholog K03279
Symbol: waaJ, rfaJ
EC: 2.4.1.58

[Reactions catalysed]
UDP-glucose + Lipopolysaccharide <=> UDP + D-Glucosyllipopolysaccharide (R01994)

[Pathways]
Lipopolysaccharide biosynthesis (map00540)
Metabolic pathways (map01100)

[Functional classification]
KEGG Orthology (KO) > Brite Hierarchies > Protein families: metabolism > Lipopolysaccharide biosynthesis proteins
Enzymes > 2. Transferases > 2.4  Glycosyltransferases > 2.4.1  Hexosyltransferases > 2.4.1.58  lipopolysaccharide glucosyltransferase I
Lipopolysaccharide biosynthesis proteins > Core region

[Cross-references]
COG: COG1442
GO: 0008919
CAZy: GT8

[References]
Leipold MD et al. Glycosyltransferases involved in biosynthesis of the outer core region of Escherichia coli lipopolysaccharides exhibit broader substrate specificities than is predicted from lipopolysaccharide structures. J Biol Chem 282:26786-26792 (2007) doi:10.1074/jbc.M704131200
